STS (Homo sapiens): relations recorded in HumanCyc
Pathway Commons derived these pairs by rule from the database's reactions. Any PMIDs belong to those reactions, and may not test the pair.

STS catalyses a step that follows the step catalysed by SULT2A1 [PMID 1588921, 1606923, 2668275, 6957717, 9799594, 10049998 and 6 more]; SULT2B1 [PMID 1606923, 9799594, 10049998, 12145317, 16855051].
STS catalyses a step that precedes the step catalysed by HSD3B1 [PMID 1606923, 2770297, 10049998, 10487690, 11134149, 11886493 and 4 more]; HSD3B2 [PMID 1606923, 2668275, 2770297, 6957717, 10049998, 10487690 and 5 more]; PAPSS1 [PMID 1606923, 2668275, 2969800, 6957717, 9668121, 10049998 and 3 more]; PAPSS2 [PMID 1606923, 2668275, 2969800, 6957717, 9668121, 10049998 and 3 more]; SULT2A1 [PMID 1588921, 1606923, 2668275, 6957717, 9799594, 10049998 and 16 more]; SULT2B1 [PMID 1606923, 9799594, 10049998, 12145317, 16054388, 16855051].
STS controls consumption of dehydroepiandrosterone sulfate(1-) [PMID 2668275, 6957717].
STS controls production of dehydroepiandrosterone [PMID 2668275, 6957717, 16054388]; sulfate [PMID 1539590, 1606923, 2668275, 2765556, 2953589, 2969800 and 9 more].